conserved hypothetical protein (PA1274); also called bluB

Organism: Pseudomonas aeruginosa PAO1
Location: Unknown
Specific function: oxidoreductase activity